CHD1: innate immunity interactions
Curated in InnateDB. Organism: Homo sapiens.

CHD1 interacts with EGR1 (physical association; CHD1 dna). chromatin immunoprecipitation assay, prostate cancer cell line, PMID 19032775
ISG15 interacts with CHD1 (physical association). affinity chromatography technology, PMID 16009940; coimmunoprecipitation, epithelial cell, cervical cancer cell line, PMID 16009940